Urea degradation in Kocuria rhizophila (strain ATCC 9341 / DSM 348 / NBRC 103217 / DC2201)

Class: Nitrogen metabolism

Sub-pathway: CO(2) and NH(3) from urea (urease route)
Step 1 of 1: Urease subunit gamma, gene ureA (KRH_21730), UniProt B2GI08, EC 3.5.1.5
  urea + 2 H2O + H(+) = hydrogencarbonate + 2 NH4(+) [RHEA:20557]
  Location: Cytoplasm
  Evidence for the pathway: by sequence model
Step 1 of 1: Urease subunit beta, gene ureB (KRH_21720), UniProt B2GI07, EC 3.5.1.5
  urea + 2 H2O + H(+) = hydrogencarbonate + 2 NH4(+) [RHEA:20557]
  Location: Cytoplasm
  Evidence for the pathway: by sequence model
Step 1 of 1: Urease subunit alpha, gene ureC (KRH_21710), UniProt B2GI06, EC 3.5.1.5
  urea + 2 H2O + H(+) = hydrogencarbonate + 2 NH4(+) [RHEA:20557]
  Cofactors: Ni cation
  Location: Cytoplasm
  Evidence for the pathway: by sequence model
